Reaction: hydrogencarbonate (MNXM1094693) + putrescine (MNXM118) + NH4(+) (MNXM729302) = N-carbamoylputrescine (MNXM1243) + H(+) (MNXM1) + 2 H2O (WATER)
Mass and charge balanced.

The same reaction in each source database:
- BiGG: Bicarbonate + Ammonium + Putrescine = 2 H+ + 2 H2O H2O + N-Carbamoylputrescine
- BiGG: Bicarbonate + Ammonium + Putrescine = H+ + 2 H2O H2O + N-Carbamoylputrescine

Names: N-carbamoylputrescine amidohydrolase; N-carbamoylputrescine amidase

Source identifiers: BiGG CBPAH, BiGG NCPA_c
MetaNetX MNXR96483
